Organism: Homo sapiens

Regulation collected from pathway and interaction resources:
1. FOXP3 (Forkhead box protein P3) regulates transcription of [this gene product] [HTRIdb; PMID 20554955]

Intercellular roles and location: plasma membrane, receptor

Target: TRBV6-2
Identifier: A0A0J9YXY3
Protein name: T cell receptor beta variable 6-2